Type: chemical
Organism: Homo sapiens

Targets:
[this chemical] down-regulates the activity of SLC6A1 by chemical inhibition. PMID 7851497

Regulator: tiagabine
Identifier: CHEBI:9586